MNXR204466: reaction in the MetaNetX namespace

Reaction: carboxy-gliclazide [side 1] + H(+) [side 2] + ADP [side 2] + phosphate [side 2] = carboxy-gliclazide [side 2] + ATP [side 2] + H2O [side 2]
Mass and charge balanced. Transport between compartments.
Compounds:
- carboxy-gliclazide (MNXM1560579; vmhM:crglz), C15H17N3O5S, charge -2, SMILES O=C([N-]N1CC2CCCC2C1)NS(=O)(=O)C1=CC=C(C(=O)[O-])C=C1
- H(+) (MNXM1; mnx:PROTON), H, charge 1, SMILES [H+]
- ADP (MNXM40333; chebi:456216), C10H12N5O10P2, charge -3, SMILES NC1=NC=NC2=C1N=CN2[C@@H]1O[C@H](COP(=O)([O-])OP(=O)([O-])[O-])[C@@H](O)[C@H]1O
- phosphate (MNXM9; chebi:43474), HO4P, charge -2, SMILES [H]OP(=O)([O-])[O-]
- ATP (MNXM3; chebi:30616), C10H12N5O13P3, charge -4, SMILES NC1=NC=NC2=C1N=CN2[C@@H]1O[C@H](COP(=O)([O-])OP(=O)([O-])OP(=O)([O-])[O-])[C@@H](O)[C@H]1O
- H2O (WATER; mnx:WATER), H2O, charge 0, SMILES [H]O[H]

The same reaction in each source database:
- VMH CRGLZABCt: Water [cytosol] + ATP [cytosol] + carboxy-gliclazide [cytosol] => h [cytosol] + ADP [cytosol] + hydrogenphosphate [cytosol] + carboxy-gliclazide [extracellular]
